2,4-dichlorophenol
Mus musculus, Comparative Toxicogenomics Database, MeSH C004762

2,4-dichlorophenol results in increased expression of mRNA:
- Atf6, Ddit3, Ern1, Hspa5 (PMID 25160872)

2,4-dichlorophenol results in increased expression of protein:
- Atf6, Ddit3, Hspa5 (PMID 25160872)

2,4-dichlorophenol affects the activity of protein:
- Ahr, Ar (PMID 18294747)

2,4-dichlorophenol results in increased activity of protein:
- Casp3 (PMID 25160872)

2,4-dichlorophenol results in increased expression of protein modified form:
- Eif2s1 (PMID 25160872)

2,4-dichlorophenol results in increased splicing of mRNA:
- Xbp1 (PMID 25160872)

Interactions in context:
- ursodoxicoltaurine inhibits the reaction [2,4-dichlorophenol results in increased expression of DDIT3 mRNA] (PMID 27853103)
- Enzyme Inhibitors promotes the reaction [2,4-dichlorophenol results in increased expression of EIF2S1 protein modified form] (PMID 25160872)
- ursodoxicoltaurine inhibits the reaction [2,4-dichlorophenol results in increased expression of HSPA5 mRNA] (PMID 27853103)
- ursodoxicoltaurine inhibits the reaction [2,4-dichlorophenol results in increased expression of HSPA5 protein] (PMID 25160872)

Effects on cell and tissue processes:
- 2,4-dichlorophenol results in increased apoptotic process, in Embryo, Mammalian, Fibroblasts (PMID 27853103)
- Enzyme Inhibitors inhibits the reaction [2,4-dichlorophenol results in increased positive regulation of apoptotic process], in Embryo, Mammalian, Fibroblasts, Cell Line (PMID 25160872)
- ursodoxicoltaurine inhibits the reaction [2,4-dichlorophenol results in increased positive regulation of apoptotic process], in Embryo, Mammalian, Fibroblasts, Cell Line (PMID 25160872)
- 2,4-dichlorophenol results in increased positive regulation of endoplasmic reticulum stress-induced intrinsic apoptotic signaling pathway, in Embryo, Mammalian, Fibroblasts, Cell Line (PMID 25160872)
- 2,4-dichlorophenol results in decreased positive regulation of mitochondrial membrane potential, in Embryo, Mammalian, Fibroblasts, Cell Line (PMID 25160872)
